Pathway figure: The three complement activation pathways, converging to cleave C3
Paper: Molecular defects in the mannose binding lectin pathway in dermatological disease: Case report and literature review. Christopher Miller, et al. Clin Mol Allergy. 2010;8:6-6. PMC2856528, F1
Text mining of the figure suggests these Homo sapiens genes: C4B, C1S, C1R, C2

Caption: Schematic representation of the three complement activation pathways, converging to cleave C3. Classical pathway (activated by immune complexes), MBL-pathway (activated by bacterial sugars such as mannose) and the alternate pathway (activated even in the absence of antibody), result in formation of the C3 convertase, which culminates in C3 activation. After this occurs, C3b will opsonize the surface of the pathogen, with subsequent phagocytosis. Further progression of the cascade leads to the activation of C5-9 and to the formation of the membrane attack complex (MAC), lysing the microbe/cell. Byproducts of these pathways include anaphylotoxins C3a and C5a, recruiting leukocytes which contribute to the inflammatory response.
